EC 3.4.24.85: S2P endopeptidase

Other names: membrane-bound transcription factor site 2 protease; site-2 protease; sterol-regulatory element-binding proteins intramembrane protease
Class: Hydrolases (EC 3.-.-.-) > Acting on peptide bonds (peptidases) (EC 3.4.-.-) > Metalloendopeptidases (EC 3.4.24.-)
Reaction catalysed:
- Cleaves several transcription factors that are type-2 transmembrane proteins within membrane-spanning domains. Known substrates include sterol regulatory element-binding protein (SREBP) -1, SREBP-2 and forms of the transcriptional activator ATF6. SREBP-2 is cleaved at the site 477-DRSRILL-|-CVLTFLCLSFNPLTSLLQWGGA-505. The residues Asn-Pro, 11 residues distal to the site of cleavage in the membrane-spanning domain, are important for cleavage by S2P endopeptidase. Replacement of either of these residues does not prevent cleavage, but there is no cleavage if both of these residues are replaced
Comments:
- The transcription factors SREBP-1 and -2 are synthesized as precursor proteins that are attached to the membranes of the endoplasmic reticulum and two cleavages are needed to release the active factor so that it can move to the nucleus.
- This enzyme cleaves the second of these, and is thus the 'site 2 protease', S2P.
- Belongs to peptidase family M50.
Cofactors recorded on its proteins: Zn(2+) (5)

Swiss-Prot proteins (5 in 5 organisms):
- Bos taurus (Bovine): MBTPS2 (Q0III2)
- Cricetulus griseus (Chinese hamster) (Cricetulus barabensis griseus): MBTPS2 (O54862)
- Homo sapiens (Human): MBTPS2 (O43462)
- Mus musculus (Mouse): Mbtps2 (Q8CHX6)
- Pongo abelii (Sumatran orangutan) (Pongo pygmaeus abelii): MBTPS2 (Q5RAC8)
